ginsan
Mus musculus, Comparative Toxicogenomics Database, MeSH C111520

Ginsan results in decreased expression of protein:
- Cyp2e1 (PMID 19913046)

Ginsan results in increased expression of mRNA:
- Il6 (PMID 19913046)

Interactions in context:
- ginsan inhibits the reaction [Carbon Tetrachloride results in increased expression of CCL2 mRNA] (PMID 19913046)
- ginsan inhibits the reaction [Carbon Tetrachloride results in increased expression of CXCL1 mRNA] (PMID 19913046)
- ginsan inhibits the reaction [Carbon Tetrachloride results in increased expression of CXCL3 mRNA] (PMID 19913046)
- ginsan promotes the reaction [Carbon Tetrachloride results in decreased expression of CYP2E1 protein] (PMID 19913046)
- ginsan inhibits the reaction [Carbon Tetrachloride results in increased expression of IFNG mRNA] (PMID 19913046)
- ginsan inhibits the reaction [Carbon Tetrachloride results in increased expression of IL1B mRNA] (PMID 19913046)
- Carbon Tetrachloride promotes the reaction [ginsan results in increased expression of IL6 mRNA] (PMID 19913046)
- ginsan promotes the reaction [Carbon Tetrachloride results in increased expression of IL6 mRNA] (PMID 19913046)
- ginsan promotes the reaction [Carbon Tetrachloride results in increased expression of PCNA protein] (PMID 19913046)
